Class: protein

Members:
- immunoglobulin heavy constant epsilon: IGHE (immunoglobulin heavy constant epsilon)

Target family: Immunoglobulins